B4GAT1 (Homo sapiens): relations recorded in KEGG
The pairs below are inferred automatically from reactions and complexes. Any citations are for those, not for the pair itself.

B4GAT1 catalyses a step that follows the step catalysed by EXTL3; GCNT3; GCNT4; LFNG; MGAT5B; OGT; POMGNT1.
B4GAT1 catalyses a step that precedes the step catalysed by AK3; B3GLCT; ENTPD3; ENTPD5; EXTL3; GBGT1; GCNT3; GCNT4; GXYLT1; LFNG; MGAT5B; OGT; PLOD3; PNPT1; POGLUT1; POMGNT1.